# Ubiquitin E3 ligase (VHL, TCEB1, TCEB2, CUL2)

Organism: Homo sapiens
Source: CORUM
Cell line: HeLa cells
Purification: coimmunoprecipitation; fluorescence technology
Reference: PMID 9122164

Ubiquitin E3 ligases covalently attach ubiquitin to a lysine residue on a target protein. Polyubiquitination marks proteins for degradation by the proteasome.

Subunits (4):
- ELOC (elongin C): Elongin-C
- VHL (von Hippel-Lindau tumor suppressor): von Hippel-Lindau disease tumor suppressor
- ELOB (elongin B): Elongin-B
- CUL2 (cullin 2): Cullin-2

Functions: nucleus; cytoplasm; ubiquitin-dependent protein catabolic process; protein ubiquitination; protein catabolic process
